Mismatch repair
Caenorhabditis elegans pathway, WikiPathways WP740
This pathway was inferred from Homo sapiens pathway WP531(r29611)] with a 100% conversion rate.
Classified as: mismatch repair pathway

DNA mismatch repair is a system for recognizing and repairing erroneous insertion, deletion and mis-incorporation of bases that can arise during DNA replication and recombination, as well as repairing some forms of DNA damage

Source: Wikipedia


Also drawn, without a connecting line: msh-2; msh-6; F45G2.3 (exo-1); mlh-1; pcn-1; lig-1; F10C2.4 (pold-1); rfc-1

Members (9): lig-1, pold-1, msh-2, rfc-1, msh-6, mlh-1, exo-1, pcn-1, rpa-1

References:
- Iyer RR et al. (2006) DNA mismatch repair: functions and mechanisms. Chem Rev. PMID 16464007